L-arginine biosynthesis in Streptococcus thermophilus (strain ATCC BAA-491 / LMD-9)

Class: Amino-acid biosynthesis

Sub-pathway: N(2)-acetyl-L-ornithine from L-glutamate
Step 3 of 4: N-acetyl-gamma-glutamyl-phosphate reductase, gene argC (STER_0500), UniProt Q03LZ4, EC 1.2.1.38
  N-acetyl-L-glutamate 5-semialdehyde + phosphate + NADP(+) = N-acetyl-L-glutamyl 5-phosphate + NADPH + H(+) [RHEA:21588]
  Location: Cytoplasm
  Evidence for the pathway: by sequence model

Sub-pathway: carbamoyl phosphate from bicarbonate
Step 1 of 1: Carbamoyl phosphate synthase large chain, gene carB (STER_0559), UniProt Q03LT8, EC 6.3.4.16, 6.3.5.5
  hydrogencarbonate + L-glutamine + 2 ATP + H2O = carbamoyl phosphate + L-glutamate + 2 ADP + phosphate + 2 H(+) [RHEA:18633]
  hydrogencarbonate + NH4(+) + 2 ATP = carbamoyl phosphate + 2 ADP + phosphate + 2 H(+) [RHEA:18029]
  Cofactors: Mg(2+), Mn(2+)
  Evidence for the pathway: by sequence model

Sub-pathway: L-arginine from L-ornithine and carbamoyl phosphate
Step 2 of 3: Argininosuccinate synthase, gene argG (STER_1792), UniProt Q03IP8, EC 6.3.4.5
  L-citrulline + L-aspartate + ATP = 2-(N(omega)-L-arginino)succinate + AMP + diphosphate + H(+) [RHEA:10932]
  Location: Cytoplasm
  Evidence for the pathway: by sequence model
Step 3 of 3: Argininosuccinate lyase, gene argH (STER_1791), UniProt Q03IP9, EC 4.3.2.1
  2-(N(omega)-L-arginino)succinate = fumarate + L-arginine [RHEA:24020]
  Location: Cytoplasm
  Evidence for the pathway: by sequence model
